A compound

Properties:
Formula: C19H27N6O10P(C5H8O6PR)n(C5H8O6PR)n

Reactions:
7-[(3S)-(3-Amino-3-carboxypropyl)]wyosine in tRNA(Phe) + S-Adenosyl-L-methionine <=> this compound + S-Adenosyl-L-homocysteine (R10586, EC 2.1.1.290)
this compound + S-Adenosyl-L-methionine + CO2 <=> Wybutosine in tRNA(Phe) + S-Adenosyl-L-homocysteine (R10587, EC 2.3.1.231)

The compound described above: 7-[(3S)-3-Amino-3-(methoxycarbonyl)propyl]wyosine in tRNA(Phe)
KEGG compound C20659

Comment:
Generic compound in reaction hierarchy
3'-adjacent to the anticodon (position 37) in cytoplasmic tRNA(Phe) precursor

Cross-references:
PubChem: 172232381
